Organism: Cereibacter sphaeroides (strain KD131 / KCTC 12085) (Rhodobacter sphaeroides)

Sub-pathway: (S)-dihydroorotate from bicarbonate
Step 2 of 3: Aspartate carbamoyltransferase catalytic subunit, gene pyrB (RSKD131_2394), UniProt B9KNE8, EC 2.1.3.2
  carbamoyl phosphate + L-aspartate = N-carbamoyl-L-aspartate + phosphate + H(+) [RHEA:20013]
  Function: Catalyzes the condensation of carbamoyl phosphate and aspartate to form carbamoyl aspartate and inorganic phosphate, the committed step in the de novo pyrimidine nucleotide biosynthesis pathway.
  Evidence for the pathway: by sequence model

Sub-pathway: orotate from (S)-dihydroorotate (quinone route)
Step 1 of 1: Dihydroorotate dehydrogenase (quinone), gene pyrD (RSKD131_2348), UniProt B9KNA2, EC 1.3.5.2
  (S)-dihydroorotate + a quinone = orotate + a quinol [RHEA:30187]
  Cofactors: FMN
  Location: Cell membrane; Peripheral membrane protein
  Function: Catalyzes the conversion of dihydroorotate to orotate with quinone as electron acceptor.
  Evidence for the pathway: by sequence model

Sub-pathway: UMP from orotate
Step 1 of 2: Orotate phosphoribosyltransferase, gene pyrE (RSKD131_0241), UniProt B9KMA3, EC 2.4.2.10
  orotidine 5'-phosphate + diphosphate = orotate + 5-phospho-alpha-D-ribose 1-diphosphate [RHEA:10380]
  Cofactors: Mg(2+)
  Evidence for the pathway: by sequence model

Pathway: UMP biosynthesis via de novo pathway (pyrimidine metabolism) in Cereibacter sphaeroides (strain KD131 / KCTC 12085) (Rhodobacter sphaeroides).
